A compound

Properties
- Formula: C16H10O
- Exact mass: 218.0732
- Mol weight: 218.25

Name of this compound: 2-Hydroxypyrene
KEGG compound C18268
Also called: 2-Pyrenol

Cross-references
- CAS: 78751-58-3
- PubChem: 103061450
- ChEBI: 81619
